SFRP2
Organism: Homo sapiens
Protein name: Secreted frizzled-related protein 2

Ligands in cell-cell communication lists:
1. WNT1 (Proto-oncogene Wnt-1): listed by CellPhoneDB v5, Qiao 2014; Signaling by WNT inhibition; ligand-ligand; inhibitory; PMID 12775774
2. WNT11 (Protein Wnt-11): listed by CellPhoneDB v5; Signaling by WNT inhibition; ligand-ligand; inhibitory; PMID 12775774
3. WNT16 (Protein Wnt-16): listed by CellPhoneDB v5; Signaling by WNT inhibition; ligand-ligand; inhibitory; PMID 12775774
4. WNT2 (Protein Wnt-2): listed by CellPhoneDB v5; Signaling by WNT inhibition; ligand-ligand; inhibitory; PMID 12775774
5. WNT2B (Protein Wnt-2b): listed by CellPhoneDB v5; Signaling by WNT inhibition; ligand-ligand; inhibitory; PMID 12775774
6. WNT3 (Proto-oncogene Wnt-3): listed by CellPhoneDB v5; Signaling by WNT inhibition; ligand-ligand; inhibitory; PMID 12775774
7. WNT3A (Protein Wnt-3a): listed by CellPhoneDB v5; Signaling by WNT inhibition; ligand-ligand; inhibitory; PMID 12775774
8. WNT4 (Protein Wnt-4): listed by CellPhoneDB v5; Signaling by WNT inhibition; ligand-ligand; inhibitory; PMID 12775774
9. WNT5A (Protein Wnt-5a): listed by CellPhoneDB v5; Signaling by WNT inhibition; ligand-ligand; inhibitory; PMID 12775774
10. WNT5B (Protein Wnt-5b): listed by CellPhoneDB v5; Signaling by WNT inhibition; ligand-ligand; inhibitory; PMID 12775774
11. WNT6 (Protein Wnt-6): listed by CellPhoneDB v5; Signaling by WNT inhibition; ligand-ligand; inhibitory; PMID 12775774
12. WNT7A (Protein Wnt-7a): listed by CellPhoneDB v5; Signaling by WNT inhibition; ligand-ligand; inhibitory; PMID 12775774
13. WNT7B (Protein Wnt-7b): listed by CellPhoneDB v5; Signaling by WNT inhibition; ligand-ligand; inhibitory; PMID 12775774
14. WNT8A (Protein Wnt-8a): listed by CellPhoneDB v5; Signaling by WNT inhibition; ligand-ligand; inhibitory; PMID 12775774
15. WNT8B (Protein Wnt-8b): listed by CellPhoneDB v5; Signaling by WNT inhibition; ligand-ligand; inhibitory; PMID 12775774
16. WNT9A (Protein Wnt-9a): listed by CellPhoneDB v5; Signaling by WNT inhibition; ligand-ligand; inhibitory; PMID 12775774
17. WNT9B (Protein Wnt-9b): listed by CellPhoneDB v5; Signaling by WNT inhibition; ligand-ligand; inhibitory; PMID 12775774